Text mining of the figure suggests these Homo sapiens genes: CGAS, TBK1, IRF3
Text mining of the figure suggests these Mus musculus genes: Cgas, Tbk1, Irf3

Caption: cGAS-STING pathway inhibition by SARS-CoV-2 ORF9b which consequently reduces normal production of type I interferons. Abbreviations: cGAS, cyclic GMP-AMP synthase; STING, stimulator of interferon genes; TBK1, TANK-binding Kinase 1; IRF3, Interferon Regulatory Factor 3.
Paper: Recent Developments in the Understanding of Immunity, Pathogenesis and Management of COVID-19. Aram Yegiazaryan, et al. Int J Mol Sci. 2022 Aug;23(16):9297. PMC9409103, F3
Pathway figure: Recent Developments in the Understanding of Immunity, Pathogenesis and Management of COVID-19
